MNXR147658: D-xylono-1,4-lactone lactonohydrolase

Reaction: D-xylonate (MNXM1105052) + H(+) (MNXM1) = D-xylono-1,4-lactone (MNXM4559) + H2O (WATER)
Mass and charge balanced.
Compounds:
- D-xylonate (MNXM1105052; chebi:17746), C5H9O6, charge -1, SMILES O=C([O-])[C@H](O)[C@@H](O)[C@H](O)CO
- H(+) (MNXM1; mnx:PROTON), H, charge 1, SMILES [H+]
- D-xylono-1,4-lactone (MNXM4559; chebi:16392), C5H8O5, charge 0, SMILES O=C1O[C@H](CO)[C@H](O)[C@H]1O
- H2O (WATER; mnx:WATER), H2O, charge 0, SMILES [H]O[H]
EC numbers: 3.1.1.68 (xylono-1,4-lactonase)

The same reaction in each source database:
- KEGG R02428 (D-xylono-1,4-lactone lactonohydrolase): D-Xylono-1,4-lactone + H2O <=> D-Xylonate
- MetaCyc RXN-19753: D-xylono-1,4-lactone + H2O => D-xylonate + H+
- Rhea 18341: D-xylono-1,4-lactone + H2O = D-xylonate + H(+)
- ModelSEED rxn27447 (xylono-1,4-lactonase; D-xylono-1,4-lactone lactonohydrolase; XYLONO-14-LACTONASE-RXN.c; xylono-gamma-lactonase; xylonolactonase): H2O + D-Xylono-1,4-lactone = H+ + D-xylonate
